MNXR149353: 5'-oxoinosine:oxygen 5'-oxidoreductase

Reaction: 2 H(+) + 2 9-riburonosylhypoxanthine = 2 5'-dehydroinosine + O2
Mass and charge balanced.
Compounds:
- H(+) (MNXM1; mnx:PROTON), H, charge 1, SMILES [H+]
- 9-riburonosylhypoxanthine (MNXM2343; chebi:58218), C10H9N4O6, charge -1, SMILES O=C1NC=NC2=C1N=CN2[C@@H]1O[C@H](C(=O)[O-])[C@@H](O)[C@H]1O
- 5'-dehydroinosine (MNXM2491; chebi:27427), C10H10N4O5, charge 0, SMILES O=C[C@H]1O[C@@H](N2C=NC3=C2N=CN=C3O)[C@H](O)[C@@H]1O
- O2 (MNXM735438; chebi:15379), O2, charge 0, SMILES O=O
EC numbers: 1.1.3.28 (nucleoside oxidase)

The same reaction in each source database:
- KEGG R05822 (5'-oxoinosine:oxygen 5'-oxidoreductase): 2 5'-Oxoinosine + Oxygen <=> 2 9-Riburonosylhypoxanthine
- MetaCyc RXN-7803 (nucleoside oxidase; nucleoside:oxygen 5'-oxidoreductase): 2 5'-dehydroinosine + dioxygen => 2 H+ + 2 9-riburonosylhypoxanthine
- Rhea 19957: 2 5'-dehydroinosine + O2 = 2 9-riburonosylhypoxanthine + 2 H(+)
- ModelSEED rxn11662 (5'-oxoinosine:oxygen 5'-oxidoreductase; R05822; nucleoside oxidase; nucleoside:oxygen 5'-oxidoreductase): O2 + 2 5'-Oxoinosine = 2 H+ + 2 9-Riburonosylhypoxanthine
